4alpha-Methylfecosterol <=> 24-Methylenelophenol
KEGG reaction R07484

[Equation]
4alpha-Methylfecosterol <=> 24-Methylenelophenol

[Compounds]
* 24-Methylenelophenol (C11522, C29H48O)
* 4alpha-Methylfecosterol (C15776, C29H48O)

[Substrate-product pairs]
* 24-Methylenelophenol / 4alpha-Methylfecosterol (RC00911)

[Pathways]
* Steroid biosynthesis (map00100)
* Metabolic pathways (map01100)
* Biosynthesis of secondary metabolites (map01110)

[Modules]
* Phytosterol biosynthesis, squalene 2,3-epoxide => campesterol/sitosterol (M00917)

[Enzymes]
* cholestenol Delta-isomerase (EC 5.3.3.5)

[Orthologs]
* cholestenol Delta-isomerase (EBP, K01824): human EBP; Arabidopsis HYD1
